Organism: Kineococcus radiotolerans (strain ATCC BAA-149 / DSM 14245 / SRS30216)

Sub-pathway: chorismate from D-erythrose 4-phosphate and phosphoenolpyruvate
Step 3 of 7: 3-dehydroquinate dehydratase, gene aroQ (Krad_1000), UniProt A6W6P9, EC 4.2.1.10
  3-dehydroquinate = 3-dehydroshikimate + H2O [RHEA:21096]
  Evidence for the pathway: by sequence model

Pathway: chorismate biosynthesis (metabolic intermediate biosynthesis) in Kineococcus radiotolerans (strain ATCC BAA-149 / DSM 14245 / SRS30216).
